Ethanol oxidation

Organism: Homo sapiens
Source: Reactome R-HSA-71384; GO: ethanol catabolic process (GO:0006068)

Parent pathway: Phase I - Functionalization of compounds

Ethanol and related alcohols can be ingested as part of the diet and are formed by microorganisms in the intestinal tract. Ethanol oxidation to acetate occurs primarily in liver cells in a multistep process first described by Racker (1949). First, in the cytosol, ethanol is oxidized to acetaldehyde, with the formation of NADH. Second, in the mitochondrion, acetaldehyde is oxidized to acetate with the formation of NADH. Finally, acetate in the mitochondrion can be condensed with coenzyme A to form acetyl CoA. Polymorphisms in the enzymes catalyzing the first two steps are associated with variation in the efficiency of alcohol catabolism in human populations (Chen et al. 1999; Lange et al. 1976; Jornvall 1985). The molecular mechanism by which cytosolic acetaldehyde enters the mitochondrial matrix is not known (Lemasters 2007).
Cytosolic enzymes capable of oxidizing acetaldehyde to acetate have also been identified and characterized in vitro (Inoue et al. 1979) so a purely cytosolic pathway for ethanol oxidation to acetate and conversion to acetyl-CoA can be annotated. The role of this pathway in vivo is unclear, though limited attempts to correlate deficiencies in the cytosolic enzyme with alcohol intolerance have yielded suggestive data (Yoshida et al. 1989). Additional peroxisomal and microsomal pathways for the oxidation of ethanol to acetaldehyde have been described; their physiological significance is unclear and they are not annotated here.
PMID: 224930, 17567461, 3893466, 18110463, 10441588, 9982, 2729894

Steps, following the curated links (steps without a link are placed after those that make their inputs):

Reaction 1: ethanol + NAD+ => acetaldehyde + NADH + H+
Cytosolic alcohol dehydrogenase catalyzes the reaction of ethanol and NAD+ to form acetaldehyde and NADH + H+. The active form of the enzyme is a dimer with one zinc ion bound to each protein subunit. In the body, alcohol dehydrogenase is present in the liver, kidney, lung and gastric mucosa.
Six genes encode proteins active in ethanol oxidation: ADH1A, ADH1B, ADH1C, ADH4, ADH6, and ADH7 (Lange et al. 1976; Yin et al. 1985; Li et al. 1978; Bosron et al. 1979; Moreno and Pares 1991; Yokoyama et al. 1994; Chen and Yoshida 1991). ADH1A, B and C proteins can associate to form homodimers or heterodimers; ADH4, 6, and 7 proteins each form homodimers. Expression of ADH1A, B and C is developmentally regulated: ADH1A protein is abundant in the fetus, but expressed only at low levels in adulthood, when ADH1B and C proteins are abundant (Edenberg 2000). The various dimers differ substantially in the efficiency with which they oxidize ethanol. The ADH1B homodimer and heterodimers containing at least one 1B monomer are the most active towards ethanol (Yin et al. 1985). In addition, common polymorphic variants of ADH1B and C proteins differ substantially in this respect (Murray and Price 1972).
Inputs: EtOH + NAD
Outputs: NADH + CH3CHO + H+
Location: cytosol
Catalyst: alcohol dehydrogenase complex, alcohol dehydrogenase (NAD+) activity (EC 1.1.1.1)
Where:
  EtOH = ethanol
  CH3CHO = acetaldehyde
  alcohol dehydrogenase complex = any of ADH1A:2Zn2+ dimer, alcohol dehydrogenase 1 (class I), alpha/beta dimer, alcohol dehydrogenase 1 (class I), alpha/gamma dimer, ADH1B:2Zn2+ dimer, alcohol dehydrogenase 1 (class I), beta/gamma dimer, ADH1C:2Zn2+ dimer, ADH4:2Zn2+ dimer, alcohol dehydrogenase 6 (class V) complex, ADH7:2Zn2+ dimer
  ADH1A:2Zn2+ dimer = complex of 2 ADH1A, 4 Zn2+
  alcohol dehydrogenase 1 (class I), alpha/beta dimer = complex of ADH1A, ADH1B, 2 Zn2+
  alcohol dehydrogenase 1 (class I), alpha/gamma dimer = complex of ADH1A, ADH1C, 2 Zn2+
  ADH1B:2Zn2+ dimer = complex of 2 ADH1B, 4 Zn2+
  alcohol dehydrogenase 1 (class I), beta/gamma dimer = complex of ADH1C, ADH1B, 2 Zn2+
  ADH1C:2Zn2+ dimer = complex of 2 ADH1C, 2 Zn2+
  ADH4:2Zn2+ dimer = complex of 2 ADH4, 4 Zn2+
  alcohol dehydrogenase 6 (class V) complex = complex of ADH6, Zn2+
  ADH7:2Zn2+ dimer = complex of 2 ADH7, 4 Zn2+
PMID: 10697413, 4504607, 427099, 4748759, 8074657, 270680, 6395883, 1985938, 1755855, 10441588, 9982
Followed by: step 2, step 6

Reaction 2: acetaldehyde [cytosolic] => acetaldehyde [mitochondrial]
Cytosolic acetaldehyde crosses the mitochondrial inner membrane and enters the mitochondrial matrix. Physiological studies have provided indirect evidence for acetaldehyde uptake by mitochondria (Lemasters 2007) but its molecular mechanism is unknown.
Inputs: CH3CHO [cytosol]
Outputs: CH3CHO [mitochondrial matrix]
PMID: 17567461
Followed by: step 3

Reaction 3: acetaldehyde + NAD+ => acetate + NADH + H+ [mitochondrial]
ALDH2 (aldehyde dehydrogenase) in the mitochondrial matrix catalyzes the reaction of acetaldehyde and NAD+ to form acetate and NADH + H+ (Greenfield and Pietruszko 1977; Hempel et al. 1985). The active form of the enzyme is a tetramer (Ni et al. 1999).
Inputs: NAD + CH3CHO + H2O
Outputs: CH3COO- + NADH + H+
Location: mitochondrial matrix
Catalyst: ALDH2 tetramer, aldehyde dehydrogenase (NAD+) activity (EC 1.2.1.3)
Where:
  CH3COO- = acetate
  ALDH2 tetramer = complex of 4 ALDH2
PMID: 18196, 10631996, 4065146
Followed by: step 4

Reaction 4: acetate + CoA + ATP => acetyl-CoA + AMP + pyrophosphate [mitochondrial]
ACSS1 (acyl-CoA synthetase short-chain family member 1) in the mitochondrial matrix catalyzes the reaction of acetate, coenzyme A, and ATP to form acetyl-CoA, AMP, and pyrophosphate (Schwer et al. 2006).
Inputs: CH3COO- + ATP + CoA
Outputs: Ac-CoA + AMP + PPi
Location: mitochondrial matrix
Catalyst: ACSS1, acetyl-CoA synthetase activity (EC 6.2.1.1)
Where:
  CoA = coenzyme A(4-)
  Ac-CoA = acetyl-CoA(4-)
PMID: 16788062

Reaction 5: ALDH1B1 tetramer oxidises CH3CHO to CH3COOH
Ethanol-induced organ damage is attributed to its toxic metabolite acetaldehyde (CH3CHO) therefore metabolism and elimination of this metabolite is important for cellular defence. Mitochondrial ALDH1B1 is one of several human ALDHs that can oxidise CH3CHO to acetic acid (CH3COOH) (Stagos et al. 2010). ALDH1B1 is thought to function as a homotetramer.
Inputs: NAD + CH3CHO + H2O
Outputs: CH3COO- + NADH + H+
Location: mitochondrial matrix
Catalyst: ALDH1B1 tetramer, aldehyde dehydrogenase (NAD+) activity (EC 1.2.1.3)
Where:
  ALDH1B1 tetramer = complex of 4 ALDH1B1
PMID: 20616185

Reaction 6: acetaldehyde + NAD+ => acetate + NADH + H+ [cytosolic]
ALDH1A1 (aldehyde dehydrogenase) in the cytosol catalyzes the reaction of acetaldehyde and NAD+ to form acetate and NADH + H+ (Inoue et al. 1979). The active form of the enzyme is a tetramer (Ni et al. 1999).
Inputs: CH3CHO + H2O + NAD
Outputs: NADH + CH3COO- + H+
Location: cytosol
Catalyst: ALDH1A1 tetramer, aldehyde dehydrogenase (NAD+) activity (EC 1.2.1.3)
Where:
  ALDH1A1 tetramer = complex of 4 ALDH1A1
PMID: 224930, 10631996
Followed by: step 7

Reaction 7: acetate + CoA + ATP => acetyl-CoA + AMP + pyrophosphate [cytosolic]
Cytosolic ACSS2 (acetyl-coenzyme A synthetase) catalyzes the reaction of acetate, coenzyme A, and ATP to form acetyl-CoA, AMP, and pyrophosphate (Luong et al. 2000).
Inputs: CoA-SH + CH3COO- + ATP
Outputs: Ac-CoA + AMP + PPi
Location: cytosol
Catalyst: ACSS2, acetyl-CoA synthetase activity (EC 6.2.1.1)
Where:
  CoA-SH = coenzyme A(4-)
PMID: 10843999
Leads on, in another pathway, to: PPA1 hydrolyzes pyrophosphate to orthophosphate (in Pyrophosphate hydrolysis)

Reaction 8: ADH5 oxidises S-HMGSH to S-FGSH
Alcohol dehydrogenase class-3 (ADH5) is a cytosolic dimeric enzyme that binds 2 Zn2+ per subunit. It is very ineffective in oxidising ethanol, but it readily catalyses the oxidation of S-(hydroxymethyl) glutathione (S-HMGSH) to S-formylglutathione (S-FGSH) (Kaiser et al. 1988, Julia et al. 1988) as well as the oxidation of long-chain primary alcohols (not shown here).
Inputs: S-HMGSH + NAD
Outputs: S-FGSH + NADH + H+
Location: cytosol
Catalyst: ADH5:2xZn2+ dimer, S-(hydroxymethyl)glutathione dehydrogenase [NAD(P)+] activity (EC 1.1.1.284)
Where:
  S-HMGSH = S-(hydroxymethyl)glutathione
  S-FGSH = S-formylglutathione
  ADH5:2xZn2+ dimer = complex of 2 ADH5:2xZn2+
  ADH5:2xZn2+ = complex of ADH5, 2 Zn2+
PMID: 3278908, 3365377

Genes (12): ACSS1, ACSS2, ADH1A, ADH1B, ADH1C, ADH4, ADH5, ADH6, ADH7, ALDH1A1, ALDH1B1, ALDH2